Ortholog: solute carrier family 24 (sodium/potassium/calcium exchanger), member 1
KEGG ortholog K13749
Symbol: SLC24A1, NCKX1

## Pathways
Phototransduction (map04744)

## Diseases
Congenital stationary night blindness (H00787)

## Functional classification
KEGG Orthology (KO) > Brite Hierarchies > Protein families: signaling and cellular processes > Transporters
Transporters > Solute carrier family (SLC) > SLC24: Na+/(Ca2+-K+) exchanger

## Genes in model organisms
Homo sapiens (human): SLC24A1
Mus musculus (house mouse): Slc24a1
Rattus norvegicus (rat): Slc24a1
Danio rerio (zebrafish): slc24a1

## Cross-references
GO: 0008273
TC: 2.A.19.4.1

## References
Lytton J. Na+/Ca2+ exchangers: three mammalian gene families control Ca2+ transport. Biochem J 406:365-82 (2007) doi:10.1042/BJ20070619
Altimimi HF and Schnetkamp PP. Na+/Ca2+-K+ exchangers (NCKX): functional properties and physiological roles. Channels (Austin) 1:62-9 (2007) doi:10.4161/chan.4366
Visser F and Lytton J. K+ -dependent Na+/Ca2+ exchangers: key contributors to Ca2+ signaling. Physiology (Bethesda) 22:185-92 (2007) doi:10.1152/physiol.00001.2007
Tucker JE et al. Chromosomal localization and genomic organization of the human retinal rod Na-Ca+K exchanger. Hum Genet 103:411-4 (1998) PMID:9856482
